# DHHC6-SELK complex

Organism: Homo sapiens
Source: CORUM
Cell line: HEK293 cells
Purification: anti tag coimmunoprecipitation
Reference: PMID 25368151

DHHC6 and SELK interact through SH3 domain and SH3-binding domains, respectively, to form a complex in the ER membrane. DHHC6-SELK complex catalyzes the posttranslational palmitoylation of the IP3R Ca2+ channel to regulate immune cell activation. (PMID:25368151).

Subunits (2):
- SELENOK (selenoprotein K): Selenoprotein K
- ZDHHC6 (zDHHC palmitoyltransferase 6): Palmitoyltransferase ZDHHC6

Synonyms: DHHC6-SELENOK complex
Functions: endoplasmic reticulum; immune response; protein palmitoylation
